a 2'-deoxycytidine in single-stranded DNA (cpd42381) in ModelSEED biochemistry

Formed in:
- O2 + 2-Oxoglutarate + an N(3)-methyl-2'-deoxycytidine in single-stranded DNA <=> CO2 + Succinate + Formaldehyde + H+ + a 2'-deoxycytidine in single-stranded DNA (rxn56919)
- H2O + O2 + 2-Oxoglutarate + a 3,N(4)-etheno-2'-deoxycytidine in single-stranded DNA <=> CO2 + Succinate + Glyoxal + a 2'-deoxycytidine in single-stranded DNA (rxn56927)
Consumed in:
- H2O + H+ + a 2'-deoxycytidine in single-stranded DNA <=> NH3 + a 2'-deoxyuridine in single-stranded DNA (rxn53048)